Dichlorphenamide
Homo sapiens, Comparative Toxicogenomics Database, MeSH D004005

Interactions in context:
- Dichlorphenamide binds to and results in decreased activity of CA2 protein (PMID 17826101)
- Dichlorphenamide binds to and results in decreased activity of CA3 protein (PMID 17826101)
- Dichlorphenamide promotes the reaction [CYP2C9 protein results in increased metabolism of Coumarins] (PMID 14557374)
